Organism: Homo sapiens
Source: CollecTRI
Content: signed transcription factor to target gene interactions collected from curated and text-mined resources

Repressed targets (1):
- PLB1 (phospholipase B1): TRRUST; PMID 9809417

Transcription factor: HIRA (histone cell cycle regulator)
